A compound

[Properties]
  Formula: C8H16NOR

[Reactions]
  Octanoyl-[acp] + [Lipoyl-carrier protein]-L-lysine <=> this compound + Acyl-carrier protein (R07766, EC 2.3.1.181)
  this compound + [Fe-S] cluster scaffold protein carrying a [4Fe-4S]2+ cluster + 2 S-Adenosyl-L-methionine + 2 Reduced [2Fe-2S] ferredoxin + 8 H+ <=> [Protein]-N6-[(R)-dihydrolipoyl]-L-lysine + [Fe-S] cluster scaffold protein + 2 Hydrogen sulfide + 4 Fe2+ + 2 L-Methionine + 2 5'-Deoxyadenosine + 2 Oxidized [2Fe-2S] ferredoxin (R07767, EC 2.8.1.8)

This compound is [Protein]-N6-(octanoyl)-L-lysine.
KEGG compound C16236
Also called: Protein N6-(octanoyl)lysine

[Comment]
  Generic compound in reaction hierarchy
  R = E2 subunit of oxo-acid dehydrogenase complexes or H protein

[Cross-references]
  PubChem: 47205544
  ChEBI: 80398
